Regulator: SYN3
Type: protein
Organism: Homo sapiens
Identifier: O14994
Protein name: Synapsin-3

Targets:
1. SYN3 down-regulates Synaptic_vesicle_exocytosis (phenotype) (indirect). PMID 33809712
2. SYN3 up-regulates the activity of ACTB by binding. PMID 15265865
3. SYN3 up-regulates the activity of Actin_cytoskeleton_reorganization (phenotype) by binding. PMID 15265865